CER1, protein ECERIFERUM 1 (Arabidopsis thaliana)

Lipid-related gene in the LIPID MAPS Proteome Database (LMP011091). Gene ID 837602. UniProt F4HVY0.

Synonyms: AT1G02200; CER1; ECERIFERUM 1; POSSIBLE ALDEHYDE DECARBONYLASE; T6A9.16
Alternate names: protein ECERIFERUM 1
Summary: Expression of the CER1 gene associated with production of stem epicuticular wax and pollen fertility. Biochemical studies showed that cer1 mutants are blocked in the conversion of stem wax C30 aldehydes to C29 alkanes, and they also lack the secondary alcohols and ketones. These suggested the CER1 protein is an aldehyde decarbonylase, but the exact molecular function of this protein remains to be determined.
Disruption Phenotype: Glossy stem and fruit and reduced fertility due to the inability of the pollen grains to rehydrate on the stigma surface. Disappearance of the wax crystals. Decreased C29, C31 and C33 alkane contents. Increased susceptibility to soil water deficit. {ECO:0000269 PubMed:21386033, ECO:0000269 PubMed:8718622}.
Function: Aldehyde decarbonylase involved in the conversion of aldehydes to alkanes. Core component of a very-long-chain alkane synthesis complex. Involved in epicuticular wax biosynthesis and pollen fertility. {ECO:0000269 PubMed:21386033, ECO:0000269 PubMed:22773744, ECO:0000269 PubMed:8718622}.
Induction: Down regulated by cold and dark stresses. Up-regulated by low humidity, osmotic stress and abscisic acid treatment. No effet of methyl jasmonate, GA3, salicylic acid, cytokinin or auxin treatments. {ECO:0000269 PubMed:19819982, ECO:0000269 PubMed:21386033}.
Similarity: Belongs to the sterol desaturase family. {ECO:0000305}.
Subcellular Location: Endoplasmic reticulum membrane {ECO:0000269 PubMed:19892830, ECO:0000269 PubMed:22773744}; Multi- pass membrane protein {ECO:0000269 PubMed:19892830, ECO:0000269 PubMed:22773744}.
Subunit: Homodimer. Interacts with CER3, CYTB5-B, CYTB5-C, CYTB5-D and CYTB5-E. {ECO:0000269 PubMed:22773744}.
Tissue Specificity: Expressed in seedlings, stems, leaves, flowers, fruits and siliques. Not detected in roots, pollen and seeds. Expressed in trichomes, cotyledons, shoot apical meristem and leaf primordia. Preferentially associated with young leaves rather than mature leaves. Expressed in the epidermis of the stem and caulines leaves, in the carpels and the sepals. {ECO:0000269 PubMed:21386033, ECO:0000269 PubMed:8718622}.
KEGG pathways: Biosynthesis of secondary metabolites; Cutin, suberine and wax biosynthesis
GO function: iron ion binding (IEA); oxidoreductase activity (IEA)
GO process: fatty acid biosynthetic process (IEA)
GO component: endoplasmic reticulum (IEA); integral component of membrane (IEA)
Domains: Fatty_acid_hydroxylase; Uncharacterised domain Wax2, C-terminal